Regulon: Glycine regulon
Species: Clostridium tetani E88
Database: RegPrecise 3
Biological process: Glycine metabolism
Effector: Glycine
Regulator family: RF00504
Regulog: Glycine - Clostridiaceae
Regulator type: RNA regulatory element
Size: 2 genes in 2 operons
Method: comparative genomics reconstruction; positions are relative to the first gene's start codon

Regulated operons:
Operon COG0697
  Element: TGAAGAGTATAAGAG... at -252 (score 57.3)
  COG0697 (CTC01813): Permease of the drug/metabolite transporter (DMT) superfamily
Operon glyP
  Element: GATGAAGGTAATAGG... at -186 (score 35.3); TGGACGAAACTCTGG... at -100 (score 72.4)
  glyP (CTC01975): Sodium/glycine symporter GlyP
